MNXR204394: reaction in the MetaNetX namespace

Reaction: Cob(I)alamin [side 1] = Cob(I)alamin [side 2]
Mass and charge balanced. Transport between compartments.
Compounds:
- Cob(I)alamin (MNXM1582112; vmhM:cbl1), C62H89CoN13O14P, charge 0, SMILES [Co+].[H]/N=C(\O)C[C@H]1[C@H]2N=C(C(C)=C3N=C(C=C4N=C(C(C)=C5N[C@]2(C)[C@@](C)(C/C(O)=N/[H])[C@@H]5CC/C(O)=N\[H])[C@@](C)(C/C(O)=N\[H])[C@@H]4CC/C([O-])=N\[H])C(C)(C)[C@@H]3CC/C([O-])=N\[H])[C@]1(C)CCC(O)=NC[C@@H](C)OP(=O)(O)O[C@H]1[C@@H](O)[C@@H]([N+]2=CNC3=C2C=C(C)C(C)=C3)O[C@@H]1CO

The same reaction in each source database:
- VMH CBL1tex: Cob(I)alamin [extracellular] => Cob(I)alamin [periplasm]
- VMH CBl1te: Cob(I)alamin [cytosol] => Cob(I)alamin [extracellular]
- VMH CBl1tepp: Cob(I)alamin [cytosol] => Cob(I)alamin [periplasm]
